Pathway: 5-methoxycarbonylmethyl-2-thiouridine-tRNA biosynthesis
Organism: Caenorhabditis elegans

Class: tRNA modification

Member: Elongator complex protein 3, gene elpc-3, UniProt Q23651, EC 2.3.1.311
  uridine(34) in tRNA + acetyl-CoA + S-adenosyl-L-methionine + H2O => 5-(carboxymethyl)uridine(34) in tRNA + 5'-deoxyadenosine + L-methionine + CoA + 2 H(+) [RHEA:61020]
  Cofactors: [4Fe-4S] cluster
  Function: Catalytic tRNA acetyltransferase subunit of the elongator complex which is required for multiple tRNA modifications, including mcm5U (5-methoxycarbonylmethyl uridine), mcm5s2U (5-methoxycarbonylmethyl-2-thiouridine), and ncm5U (5-carbamoylmethyl uridine) (By similarity). In the elongator complex, acts as a tRNA uridine(34) acetyltransferase by mediating formation of carboxymethyluridine in the wobble base at position 34 in tRNAs (By similarity).
  Evidence for the pathway: by similarity
Member: Elongator complex protein 4, gene elpc-4, UniProt Q18195
  Location: Cytoplasm. Nucleus
  Function: Component of the elongator complex which is required for multiple tRNA modifications, including mcm5U (5-methoxycarbonylmethyl uridine), mcm5s2U (5-methoxycarbonylmethyl-2-thiouridine), and ncm5U (5-carbamoylmethyl uridine). The elongator complex catalyzes the formation of carboxymethyluridine in the wobble base at position 34 in tRNAs.
  Evidence for the pathway: by similarity
Member: Adenylyltransferase and sulfurtransferase MOCS3, gene moc-3, UniProt O44510, EC 2.7.7.80, 2.8.1.11
  [molybdopterin-synthase sulfur-carrier protein]-C-terminal Gly-Gly + ATP + H(+) = [molybdopterin-synthase sulfur-carrier protein]-C-terminal Gly-Gly-AMP + diphosphate [RHEA:43616]
  [molybdopterin-synthase sulfur-carrier protein]-C-terminal Gly-Gly-AMP + S-sulfanyl-L-cysteinyl-[cysteine desulfurase] + AH2 = [molybdopterin-synthase sulfur-carrier protein]-C-terminal-Gly-aminoethanethioate + L-cysteinyl-[cysteine desulfurase] + A + AMP + 2 H(+) [RHEA:48612]
  Cofactors: Zn(2+)
  Location: Cytoplasm, cytosol
  Function: Plays a central role in 2-thiolation of mcm(5)S(2)U at tRNA wobble positions of cytosolic tRNA(Lys), tRNA(Glu) and tRNA(Gln). Also essential during biosynthesis of the molybdenum cofactor. Acts by mediating the C-terminal thiocarboxylation of sulfur carriers URM1 and MOCS2A. Its N-terminus first activates URM1 and MOCS2A as acyl-adenylates (-COAMP), then the persulfide sulfur on the catalytic cysteine is transferred to URM1 and MOCS2A to form thiocarboxylation (-COSH) of their C-terminus. The reaction probably involves hydrogen sulfide that is generated from the persulfide intermediate and that acts as a nucleophile towards URM1 and MOCS2A. Subsequently, a transient disulfide bond is formed. Does not use thiosulfate as sulfur donor; NFS1 probably acting as a sulfur donor for thiocarboxylation reactions.
  Evidence for the pathway: by sequence model
Member: Cytoplasmic tRNA 2-thiolation protein 1, gene tut-1, UniProt O76365, EC 2.7.7.-
  Location: Cytoplasm
  Function: Plays a central role in 2-thiolation of mcm(5)S(2)U at tRNA wobble positions of tRNA(Lys), tRNA(Glu) and tRNA(Gln). Directly binds tRNAs and probably acts by catalyzing adenylation of tRNAs, an intermediate required for 2-thiolation. It is unclear whether it acts as a sulfurtransferase that transfers sulfur from thiocarboxylated URM1 onto the uridine of tRNAs at wobble position.
  Evidence for the pathway: by sequence model
Member: Cytoplasmic tRNA 2-thiolation protein 2, gene tut-2, UniProt Q19906
  Location: Cytoplasm
  Function: Plays a central role in 2-thiolation of mcm(5)S(2)U at tRNA wobble positions of tRNA(Lys), tRNA(Glu) and tRNA(Gln). May act by forming a heterodimer with tut-1/ctu-1 that ligates sulfur from thiocarboxylated urm-1 onto the uridine of tRNAs at wobble position.
  Evidence for the pathway: by sequence model
Member: Ubiquitin-related modifier 1 homolog, gene urm-1, UniProt B3CKG1
  Location: Cytoplasm
  Function: Acts as a sulfur carrier required for 2-thiolation of mcm(5)S(2)U at tRNA wobble positions of cytosolic tRNA(Lys), tRNA(Glu) and tRNA(Gln). Serves as sulfur donor in tRNA 2-thiolation reaction by being thiocarboxylated (-COSH) at its C-terminus by MOCS3. The sulfur is then transferred to tRNA to form 2-thiolation of mcm(5)S(2)U. Also acts as a ubiquitin-like protein (UBL) that is covalently conjugated via an isopeptide bond to lysine residues of target proteins. The thiocarboxylated form serves as substrate for conjugation and oxidative stress specifically induces the formation of UBL-protein conjugates.
  Evidence for the pathway: by sequence model
